Members of one enzyme class:

- glycogen phosphorylase. [(1->4)-alpha-D-glucosyl](n) + phosphate = [(1->4)-alpha-D-glucosyl](n-1) + alpha-D-glucose 1-phosphate
- dextrin dextranase. [(1->6)-alpha-D-glucosyl](n+1) + [(1->4)-alpha-D-glucosyl](n) = [(1->6)-alpha-D-glucosyl](n) + [(1->4)-alpha-D-glucosyl](n+1)
- Transferred entry: 2.4.1.25 (4-alpha-glucanotransferase)
- amylosucrase. [(1->4)-alpha-D-glucosyl](n) + sucrose = [(1->4)-alpha-D-glucosyl](n+1) + D-fructose
- dextransucrase. [(1->6)-alpha-D-glucosyl](n) + sucrose = [(1->6)-alpha-D-glucosyl](n+1) + D-fructose
- Deleted entry
- sucrose phosphorylase. sucrose + phosphate = D-fructose + alpha-D-glucose 1-phosphate
- maltose phosphorylase. D-maltose + phosphate = beta-D-glucose 1-phosphate + D-glucose
- inulosucrase. [(2->1)-beta-D-fructosyl](n) + sucrose = [(2->1)-beta-D-fructosyl](n+1) + D-glucose
- levansucrase. [6)-beta-D-fructofuranosyl-(2->](n) alpha-D-glucopyranoside + sucrose = [6)-beta-D-fructofuranosyl-(2->](n+1) alpha-D-glucopyranoside + D-glucose
- glycogen(starch) synthase. [(1->4)-alpha-D-glucosyl](n) + UDP-alpha-D-glucose = [(1->4)-alpha-D-glucosyl](n+1) + UDP + H(+)
- cellulose synthase (UDP-forming). [(1->4)-beta-D-glucosyl](n) + UDP-alpha-D-glucose = [(1->4)-beta-D-glucosyl](n+1) + UDP + H(+)
- sucrose synthase. an NDP-alpha-D-glucose + D-fructose = a ribonucleoside 5'-diphosphate + sucrose + H(+)
- sucrose-phosphate synthase. beta-D-fructose 6-phosphate + UDP-alpha-D-glucose = sucrose 6(F)-phosphate + UDP + H(+)
- alpha,alpha-trehalose-phosphate synthase (UDP-forming). D-glucose 6-phosphate + UDP-alpha-D-glucose = alpha,alpha-trehalose 6-phosphate + UDP + H(+)
- chitin synthase. [(1->4)-N-acetyl-beta-D-glucosaminyl](n) + UDP-N-acetyl-alpha-D-glucosamine = [(1->4)-N-acetyl-beta-D-glucosaminyl](n+1) + UDP + H(+)
- glucuronosyltransferase. glucuronate acceptor + UDP-alpha-D-glucuronate = acceptor beta-D-glucuronoside + UDP + H(+)
- 1,4-alpha-glucan branching enzyme. Transfers a segment of a (1->4)-alpha-D-glucan chain to a primary hydroxy group in a similar glucan chain
- cyclomaltodextrin glucanotransferase. Cyclizes part of a (1->4)-alpha-D-glucan chain by formation of a (1->4)-alpha-D-glucosidic bond
- cellobiose phosphorylase. D-cellobiose + phosphate = alpha-D-glucose 1-phosphate + D-glucose
- starch synthase. [(1->4)-alpha-D-glucosyl](n) + ADP-alpha-D-glucose = [(1->4)-alpha-D-glucosyl](n+1) + ADP + H(+)
- lactose synthase. D-glucose + UDP-alpha-D-galactose = lactose + UDP + H(+)
- sphingosine beta-galactosyltransferase. sphing-4-enine + UDP-alpha-D-galactose = beta-D-galactosyl-(1<->1)-sphing-4-enine + UDP + H(+)
- 1,4-alpha-glucan 6-alpha-glucosyltransferase. Transfers an alpha-D-glucosyl residue in a (1->4)-alpha-D-glucan to the primary hydroxy group of glucose, free or combined in a (1->4)-alpha-D-glucan
- 4-alpha-glucanotransferase. Transfers a segment of a (1->4)-alpha-D-glucan to a new position in an acceptor, which may be glucose or a (1->4)-alpha-D-glucan
- DNA alpha-glucosyltransferase. Transfers an alpha-D-glucosyl residue from UDP-glucose to a hydroxymethylcytosine residue in DNA
- DNA beta-glucosyltransferase. Transfers a beta-D-glucosyl residue from UDP-alpha-D-glucose to a hydroxymethylcytosine residue in DNA
- glucosyl-DNA beta-glucosyltransferase. Transfers a beta-D-glucosyl residue from UDP-alpha-D-glucose to a glucosylhydroxymethylcytosine residue in DNA
- cellulose synthase (GDP-forming). [(1->4)-beta-D-glucosyl](n) + GDP-alpha-D-glucose = [(1->4)-beta-D-glucosyl](n+1) + GDP + H(+)
- 1,3-beta-oligoglucan phosphorylase. [(1->3)-beta-D-glucosyl](n) + phosphate = [(1->3)-beta-D-glucosyl](n-1) + alpha-D-glucose 1-phosphate
- laminaribiose phosphorylase. beta-D-glucosyl-(1->3)-D-glucose + phosphate = alpha-D-glucose 1-phosphate + D-glucose
- glucomannan 4-beta-mannosyltransferase. GDP-mannose + (glucomannan)n = GDP + (glucomannan)n+1
- mannuronan synthase. [(1->4)-beta-D-mannuronosyl](n) + GDP-alpha-D-mannuronate = [(1->4)-beta-D-mannuronosyl](n+1) + GDP + H(+)
- 1,3-beta-glucan synthase. [(1->3)-beta-D-glucosyl](n) + UDP-alpha-D-glucose = [(1->3)-beta-D-glucosyl](n+1) + UDP + H(+)
- phenol beta-glucosyltransferase. UDP-glucose + a phenol = UDP + an aryl beta-D-glucoside
- alpha,alpha-trehalose-phosphate synthase (GDP-forming). GDP-alpha-D-glucose + D-glucose 6-phosphate = alpha,alpha-trehalose 6-phosphate + GDP + H(+)
- fucosylgalactoside 3-alpha-galactosyltransferase. an alpha-L-fucosyl-(1->2)-beta-D-galactosyl derivative + UDP-alpha-D-galactose = an alpha-D-galactosyl-(1->3)-[alpha-L-fucosyl-(1->2)]-beta-D-galactosyl derivative + UDP + H(+)
- beta-N-acetylglucosaminylglycopeptide beta-1,4-galactosyltransferase. an N-acetyl-beta-D-glucosaminyl derivative + UDP-alpha-D-galactose = a beta-D-galactosyl-(1->4)-N-acetyl-beta-D-glucosaminyl derivative + UDP + H(+)
- steroid N-acetylglucosaminyltransferase. 17alpha-estradiol 3-O-(beta-D-glucuronate) + UDP-N-acetyl-alpha-D-glucosamine = 17alpha-(N-acetyl-alpha-D-glucosaminyl)estradiol 3-glucosiduronate + UDP + H(+)
- glycoprotein-fucosylgalactoside alpha-N-acetylgalactosaminyltransferase. an alpha-L-fucosyl-(1->2)-beta-D-galactosyl derivative + UDP-N-acetyl-alpha-D-galactosamine = an N-acetyl-alpha-D-galactosaminyl-(1->3)-[alpha-L-fucosyl-(1->2)]-beta-D-galactosyl derivative + UDP + H(+)
- polypeptide N-acetylgalactosaminyltransferase. (1) L-seryl-[protein] + UDP-N-acetyl-alpha-D-galactosamine = a 3-O-[N-acetyl-alpha-D-galactosaminyl]-L-seryl-[protein] + UDP + H(+). (2) L-threonyl-[protein] + UDP-N-acetyl-alpha-D-galactosamine = a 3-O-[N-acetyl-alpha-D-galactosaminyl]-L-threonyl-[protein] + UDP + H(+)
- Transferred entry: 2.4.1.17 (glucuronosyltransferase)
- polygalacturonate 4-alpha-galacturonosyltransferase. [(1->4)-alpha-D-galacturonosyl](n) + UDP-alpha-D-galacturonate = [(1->4)-alpha-D-galacturonosyl](n+1) + UDP + H(+)
- lipopolysaccharide 3-alpha-galactosyltransferase. UDP-alpha-D-galactose + [lipopolysaccharide] = UDP + 3-alpha-D-galactosyl-[lipopolysaccharide]
- Transferred entry: 2.4.1.47 (N-acylsphingosine galactosyltransferase)
- monogalactosyldiacylglycerol synthase. a 1,2-diacyl-sn-glycerol + UDP-alpha-D-galactose = a 1,2-diacyl-3-O-(beta-D-galactosyl)-sn-glycerol + UDP + H(+)
- N-acylsphingosine galactosyltransferase. an N-acylsphing-4-enine + UDP-alpha-D-galactose = a beta-D-galactosyl-(1<->1')-N-acylsphing-4-enine + UDP + H(+)
- heteroglycan alpha-mannosyltransferase. GDP-mannose + heteroglycan = GDP + 2(or 3)-alpha-D-mannosyl-heteroglycan
- cellodextrin phosphorylase. [(1->4)-beta-D-glucosyl](n) + phosphate = [(1->4)-beta-D-glucosyl](n-1) + alpha-D-glucose 1-phosphate
- procollagen galactosyltransferase. (5R)-5-hydroxy-L-lysyl-[collagen] + UDP-alpha-D-galactose = (5R)-5-O-(beta-D-galactosyl)-5-hydroxy-L-lysyl-[collagen] + UDP + H(+)
- Transferred entry: 2.4.1.101 (alpha-1,3-mannosyl-glycoprotein 2-beta-N-acetylglucosaminyltransferase), 2.4.1.143 (alpha-1,6-mannosyl-glycoprotein 2-beta-N-acetylglucosaminyltransferase), 2.4.1.144 (beta-1,4-mannosyl-glycoprotein 4-beta-N-acetylglucosaminyltransferase) and 2.4.1.145 (alpha-1,3-mannosyl-glycoprotein 4-beta-N-acetylglucosaminyltransferase)
- poly(glycerol-phosphate) alpha-glucosyltransferase. 4-O-{[(2R)-1-glycerylphospho](n)-(2R)-1-glycerylphospho}-N-acetyl-beta-D-mannosaminyl-(1->4)-N-acetyl-alpha-D-glucosaminyl undecaprenyl diphosphate + n UDP-alpha-D-glucose = 4-O-{[(2R)-2-alpha-D-glucosyl-1-glycerylphospho](n)-(2R)-1-glycerylphospho}-N-acetyl-beta-D-mannosaminyl-(1->4)-N-acetyl-alpha-D-glucosaminyl undecaprenyl diphosphate + n UDP + n H(+)
- poly(ribitol-phosphate) beta-glucosyltransferase. 4-O-[(D-ribitylphospho)(n)-D-ribitylphospho-(2R)-glycerylphospho]-N-acetyl-beta-D-mannosaminyl-(1->4)-N-acetyl-alpha-D-glucosaminyl di-trans,octa-cis-undecaprenyl diphosphate + n UDP-alpha-D-glucose = 4-O-[(2-beta-D-glucosyl-D-ribitylphospho)(n)-D-ribitylphospho-(2R)-glycerylphospho]-N-acetyl-beta-D-mannosaminyl-(1->4)-N-acetyl-alpha-D-glucosaminyl di-trans,octa-cis-undecaprenyl diphosphate + n UDP + n H(+)
- undecaprenyl-phosphate mannosyltransferase. di-trans,octa-cis-undecaprenyl phosphate + GDP-alpha-D-mannose = D-mannosyl di-trans,octa-cis-undecaprenyl phosphate + GDP
- Transferred entry: 2.7.8.14 (CDP-ribitol ribitolphosphotransferase)
- lipopolysaccharide N-acetylglucosaminyltransferase. UDP-N-acetyl-alpha-D-glucosamine + [lipopolysaccharide] = UDP + N-acetyl-alpha-D-glucosaminyl-[lipopolysaccharide]
- Transferred entry: 2.4.1.345 (phosphatidyl-myo-inositol alpha-mannosyltransferase)
- lipopolysaccharide glucosyltransferase I. UDP-glucose + [lipopolysaccharide] = UDP + D-glucosyl-[lipopolysaccharide]
- Transferred entry: 2.4.1.17 (glucuronosyltransferase)
- CDP-abequose:alpha-D-Man-(1->4)-alpha-L-Rha-(1->3)-alpha-D-Gal-PP-Und alpha-1,3-abequosyltransferase. CDP-alpha-D-abequose + alpha-D-Man-(1->4)-alpha-L-Rha-(1->3)-alpha-D-Gal-di-trans,octa-cis-undecaprenyl diphosphate = alpha-D-Abe-(1->3)-alpha-D-Man-(1->4)-alpha-L-Rha-(1->3)-alpha-D-Gal-di-trans,octa-cis-undecaprenyl diphosphate + CDP + H(+)
- Transferred entry: 2.4.1.17 (glucuronosyltransferase)
- ganglioside galactosyltransferase. a ganglioside GM2 (d18:1(4E)) + UDP-alpha-D-galactose = a ganglioside GM1 (d18:1(4E)) + UDP + H(+)
- linamarin synthase. 2-hydroxy-2-methylpropanenitrile + UDP-alpha-D-glucose = linamarin + UDP + H(+)
- alpha,alpha-trehalose phosphorylase. alpha,alpha-trehalose + phosphate = beta-D-glucose 1-phosphate + D-glucose
- 3-galactosyl-N-acetylglucosaminide 4-alpha-L-fucosyltransferase. a beta-D-galactosyl-(1->3)-N-acetyl-beta-D-glucosaminyl derivative + GDP-beta-L-fucose = a beta-D-galactosyl-(1->3)-[alpha-L-fucosyl-(1->4)]-N-acetyl-beta-D-glucosaminyl derivative + GDP + H(+)
- procollagen glucosyltransferase. (5R)-5-O-(beta-D-galactosyl)-5-hydroxy-L-lysyl-[collagen] + UDP-alpha-D-glucose = (5R)-5-O-[alpha-D-glucosyl-(1->2)-beta-D-galactosyl]-5-hydroxy-L-lysyl-[collagen] + UDP + H(+)
- galactinol--raffinose galactosyltransferase. alpha-D-galactosyl-(1->3)-1D-myo-inositol + raffinose = stachyose + myo-inositol
- glycoprotein 6-alpha-L-fucosyltransferase. N(4)-{beta-D-GlcNAc-(1->2)-alpha-D-Man-(1->3)-[beta-D-GlcNAc-(1->2)-alpha-D-Man-(1->6)]-beta-D-Man-(1->4)-beta-D-GlcNAc-(1->4)-beta-D-GlcNAc}-L-asparaginyl-[protein] + GDP-beta-L-fucose = an N(4)-{beta-D-GlcNAc-(1->2)-alpha-D-Man-(1->3)-[beta-D-GlcNAc-(1->2)-alpha-D-Man-(1->6)]-beta-D-Man-(1->4)-beta-D-GlcNAc-(1->4)-[alpha-L-Fuc-(1->6)]-beta-D-GlcNAc}-L-asparaginyl-[protein] + GDP + H(+)
- type 1 galactoside alpha-(1,2)-fucosyltransferase. a beta-D-galactosyl-(1->3)-N-acetyl-beta-D-glucosaminyl derivative + GDP-beta-L-fucose = an alpha-L-Fuc-(1->2)-beta-D-Gal-(1->3)-beta-D-GlcNAc derivative + GDP + H(+)
- poly(ribitol-phosphate) alpha-N-acetylglucosaminyltransferase. 4-O-[(D-ribitylphospho)(n)-di{(2R)-glycerylphospho}]-N-acetyl-beta-D-mannosaminyl-(1->4)-N-acetyl-alpha-D-glucosaminyl di-trans,octa-cis-undecaprenyl diphosphate + n UDP-N-acetyl-alpha-D-glucosamine = 4-O-([2-N-acetyl-alpha-D-glucosaminyl-1-D-ribitylphospho](n)-di{[2R]-1-glycerylphospho})-N-acetyl-beta-D-mannosaminyl-(1->4)-N-acetyl-alpha-D-glucosaminyl di-trans,octa-cis-undecaprenyl diphosphate + n UDP + n H(+)
- arylamine glucosyltransferase. UDP-glucose + an arylamine = UDP + an N-D-glucosylarylamine
- Transferred entry: 2.4.2.24 (1,4-beta-D-xylan synthase)
- lipopolysaccharide glucosyltransferase II. UDP-glucose + lipopolysaccharide = UDP + alpha-D-glucosyl-lipopolysaccharide
- glycosaminoglycan galactosyltransferase. UDP-alpha-D-galactose + glycosaminoglycan = UDP + D-galactosylglycosaminoglycan
- Deleted entry
- Transferred entry: 2.4.1.17 (glucuronosyltransferase)
- Transferred entry: 2.4.1.17 (glucuronosyltransferase)
- phosphopolyprenol glucosyltransferase. UDP-glucose + polyprenyl phosphate = UDP + polyprenylphosphate-glucose
- globotriaosylceramide 3-beta-N-acetylgalactosaminyltransferase. a globoside Gb3Cer (d18:1(4E)) + UDP-N-acetyl-alpha-D-galactosamine = a globoside Gb4Cer (d18:1(4E)) + UDP + H(+)
- ceramide glucosyltransferase. an N-acylsphing-4-enine + UDP-alpha-D-glucose = a beta-D-glucosyl-(1<->1')-N-acylsphing-4-enine + UDP + H(+)
- flavone 7-O-beta-glucosyltransferase. UDP-glucose + 5,7,3',4'-tetrahydroxyflavone = UDP + 7-O-beta-D-glucosyl-5,7,3',4'-tetrahydroxyflavone
- galactinol--sucrose galactosyltransferase. alpha-D-galactosyl-(1->3)-1D-myo-inositol + sucrose = raffinose + myo-inositol
- dolichyl-phosphate beta-D-mannosyltransferase. a di-trans,poly-cis-dolichyl phosphate + GDP-alpha-D-mannose = a di-trans,poly-cis-dolichyl beta-D-mannosyl phosphate + GDP
- Transferred entry: 2.4.1.17 (glucuronosyltransferase)
- cyanohydrin beta-glucosyltransferase. (S)-4-hydroxymandelonitrile + UDP-alpha-D-glucose = dhurrin + UDP + H(+)
- N-acetyl-beta-D-glucosaminide beta-(1,3)-galactosyltransferase. an N-acetyl-beta-D-glucosaminyl derivative + UDP-alpha-D-galactose = a beta-D-galactosyl-(1->3)-N-acetyl-beta-D-glucosaminyl derivative + UDP + H(+)
- N-acetyllactosaminide 3-alpha-galactosyltransferase. a beta-D-galactosyl-(1->4)-N-acetyl-beta-D-glucosaminyl derivative + UDP-alpha-D-galactose = an alpha-D-galactosyl-(1->3)-beta-D-galactosyl-(1->4)-N-acetyl-beta-D-glucosaminyl derivative + UDP + H(+)
- globoside alpha-N-acetylgalactosaminyltransferase. a globoside Gb4Cer (d18:1(4E)) + UDP-N-acetyl-alpha-D-galactosamine = a globoside Forssman (d18:1(4E)) + UDP + H(+)
- Transferred entry: 2.4.1.69 (type 1 galactoside alpha-(1,2)-fucosyltransferase)
- N-acetyllactosamine synthase. N-acetyl-D-glucosamine + UDP-alpha-D-galactose = beta-D-galactosyl-(1->4)-N-acetyl-D-glucosamine + UDP + H(+)
- flavonol 3-O-glucosyltransferase. a flavonol + UDP-alpha-D-glucose = a flavonol 3-O-beta-D-glucoside + UDP + H(+)
- (N-acetylneuraminyl)-galactosylglucosylceramide N-acetylgalactosaminyltransferase. a ganglioside GM3 (d18:1(4E)) + UDP-N-acetyl-alpha-D-galactosamine = a ganglioside GM2 (d18:1(4E)) + UDP + H(+)
- Transferred entry: 4.2.2.18 (inulin fructotransferase (DFA-III-forming))
- protein N-acetylglucosaminyltransferase. L-asparaginyl-[protein] + UDP-N-acetyl-alpha-D-glucosamine = N(4)-(N-acetyl-beta-D-glucosaminyl)-L-asparaginyl-[protein] + UDP + H(+)
- Deleted entry
- sn-glycerol-3-phosphate 1-galactosyltransferase. sn-glycerol 3-phosphate + UDP-alpha-D-galactose = 1-O-alpha-D-galactosyl-sn-glycerol 3-phosphate + UDP + H(+)
- 1,3-beta-D-glucan phosphorylase. [(1->3)-beta-D-glucosyl](n) + phosphate = [(1->3)-beta-D-glucosyl](n-1) + alpha-D-glucose 1-phosphate
- Transferred entry: 2.4.1.90 (N-acetyllactosamine synthase)
- sucrose:sucrose fructosyltransferase. 2 sucrose = 1(F)-beta-D-fructosylsucrose + D-glucose
- 2,1-fructan:2,1-fructan 1-fructosyltransferase. [beta-D-fructosyl-(2->1)-]m + [beta-D-fructosyl-(2->1)-]n = [beta-D-fructosyl-(2->1)-]m-1 + [beta-D-fructosyl-(2->1)-]n+1
- alpha-1,3-mannosyl-glycoprotein 2-beta-N-acetylglucosaminyltransferase. N(4)-(alpha-D-Man-(1->3)-[alpha-D-Man-(1->3)-[alpha-D-Man-(1->6)]-alpha-D-Man-(1->6)]-beta-D-Man-(1->4)-beta-D-GlcNAc-(1->4)-beta-D-GlcNAc)-L-asparaginyl-[protein] (N-glucan mannose isomer 5A1,2) + UDP-N-acetyl-alpha-D-glucosamine = N(4)-{beta-D-GlcNAc-(1->2)-alpha-D-Man-(1->3)-[alpha-D-Man-(1->3)-[alpha-D-Man-(1->6)]-alpha-D-Man-(1->6)]-beta-D-Man-(1->4)-beta-D-GlcNAc-(1->4)-beta-D-GlcNAc}-L-asparaginyl-[protein] + UDP + H(+)
- beta-1,3-galactosyl-O-glycosyl-glycoprotein beta-1,6-N-acetylglucosaminyltransferase. (1) a 3-O-[beta-D-galactosyl-(1->3)-N-acetyl-alpha-D-galactosaminyl]-L-seryl-[protein] + UDP-N-acetyl-alpha-D-glucosamine = 3-O-{beta-D-galactosyl-(1->3)-[N-acetyl-beta-D-glucosaminyl-(1->6)]-N-acetyl-alpha-D-galactosaminyl}-L-seryl-[protein] + UDP + H(+). (2) a 3-O-[beta-D-galactosyl-(1->3)-N-acetyl-alpha-D-galactosaminyl]-L-threonyl-[protein] + UDP-N-acetyl-alpha-D-glucosamine = a 3-O-{beta-D-galactosyl-(1->3)-[N-acetyl-beta-D-glucosaminyl-(1->6)]-N-acetyl-alpha-D-galactosaminyl}-L-threonyl-[protein] + UDP + H(+)
- alizarin 2-beta-glucosyltransferase. alizarin + UDP-alpha-D-glucose = 1-hydroxy-2-(beta-D-glucosyloxy)-9,10-anthraquinone + UDP + H(+)
- o-dihydroxycoumarin 7-O-glucosyltransferase. 7,8-dihydroxycoumarin + UDP-alpha-D-glucose = daphnin + UDP + H(+)
- vitexin beta-glucosyltransferase. vitexin + UDP-alpha-D-glucose = vitexin 2''-O-beta-D-glucoside + UDP + H(+)
- isovitexin beta-glucosyltransferase. isovitexin + UDP-alpha-D-glucose = isovitexin 2''-O-beta-D-glucoside + UDP + H(+)
- Transferred entry: 2.4.1.17 (glucuronosyltransferase)
- Transferred entry: 2.4.1.17 (glucuronosyltransferase)
- dolichyl-phosphate-mannose--protein mannosyltransferase. (1) a di-trans,poly-cis-dolichyl beta-D-mannosyl phosphate + L-seryl-[protein] = 3-O-(alpha-D-mannosyl)-L-seryl-[protein] + a di-trans,poly-cis-dolichyl phosphate + H(+). (2) a di-trans,poly-cis-dolichyl beta-D-mannosyl phosphate + L-threonyl-[protein] = 3-O-(alpha-D-mannosyl)-L-threonyl-[protein] + a di-trans,poly-cis-dolichyl phosphate + H(+)
- tRNA-queuosine alpha-mannosyltransferase. queuosine(34) in tRNA(Asp) + GDP-alpha-D-mannose = O-4''-alpha-D-mannosylqueuosine(34) in tRNA(Asp) + GDP + H(+)
- coniferyl-alcohol glucosyltransferase. (E)-coniferol + UDP-alpha-D-glucose = 4-O-(beta-D-glucosyl)-(E)-coniferol + UDP + H(+)
- Transferred entry: 2.4.1.186 (glycogenin glucosyltransferase)
- alpha-1,4-glucan-protein synthase (ADP-forming). ADP-glucose + protein = ADP + alpha-D-glucosyl-protein
- 2-coumarate O-beta-glucosyltransferase. trans-2-coumarate + UDP-alpha-D-glucose = trans-beta-D-glucosyl-2-hydroxycinnamate + UDP + H(+)
- anthocyanidin 3-O-glucosyltransferase. an anthocyanidin + UDP-alpha-D-glucose + H(+) = an anthocyanidin 3-O-beta-D-glucoside + UDP
- cyanidin 3-O-rutinoside 5-O-glucosyltransferase. cyanidin 3-O-rutinoside + UDP-alpha-D-glucose = cyanidin 3-O-rutinoside 5-O-beta-D-glucoside + UDP + H(+)
- dolichyl-phosphate beta-glucosyltransferase. a di-trans,poly-cis-dolichyl phosphate + UDP-alpha-D-glucose = a di-trans,poly-cis-dolichyl beta-D-glucosyl phosphate + UDP
- cytokinin 7-beta-glucosyltransferase. an N(6)-alkylaminopurine + UDP-alpha-D-glucose = an N(6)-alkylamino-7-beta-D-glucosylpurine + UDP + H(+)
- Transferred entry: 2.4.99.18 (dolichyl-diphosphooligosaccharide--protein glycotransferase)
- sinapate 1-glucosyltransferase. (E)-sinapate + UDP-alpha-D-glucose = 1-O-(trans-sinapoyl)-beta-D-glucose + UDP
- indole-3-acetate beta-glucosyltransferase. (indol-3-yl)acetate + UDP-alpha-D-glucose = 1-O-(indol-3-ylacetyl)-beta-D-glucose + UDP
- N-acetylgalactosaminide beta-1,3-galactosyltransferase. an N-acetyl-alpha-D-galactosaminyl derivative + UDP-alpha-D-galactose = a beta-D-galactosyl-(1->3)-N-acetyl-alpha-D-galactosaminyl derivative + UDP + H(+)
- inositol 3-alpha-galactosyltransferase. myo-inositol + UDP-alpha-D-galactose = alpha-D-galactosyl-(1->3)-1D-myo-inositol + UDP + H(+)
- Transferred entry: 2.4.1.87 (N-acetyllactosaminide 3-alpha-galactosyltransferase)
- sucrose--1,6-alpha-glucan 3(6)-alpha-glucosyltransferase. (1) [(1->6)-alpha-D-glucosyl](n) + sucrose = [(1->6)-alpha-D-glucosyl](n+1) + D-fructose. (2) [(1->6)-alpha-D-glucosyl](n) + sucrose = (1->3)-alpha-D-glucosyl-[(1->6)-alpha-D-glucosyl](n) + D-fructose
- hydroxycinnamate 4-beta-glucosyltransferase. (E)-4-coumarate + UDP-alpha-D-glucose = 4-O-(beta-D-glucosyl)-trans-4-coumarate + UDP + H(+)
- monoterpenol beta-glucosyltransferase. (-)-menthol + UDP-alpha-D-glucose = (-)-menthyl beta-D-glucoside + UDP + H(+)
- scopoletin glucosyltransferase. scopoletin + UDP-alpha-D-glucose = scopolin + UDP + H(+)
- Transferred entry: 2.4.99.28 (peptidoglycan glycosyltransferase)
- Transferred entry: 2.4.1.258 (dolichyl-P-Man:Man5GlcNAc2-PP-dolichol alpha-1,3-mannosyltransferase), 2.4.1.259 (dolichyl-P-Man:Man6GlcNAc2-PP-dolichol alpha-1,2-mannosyltransferase), 2.4.1.260 (dolichyl-P-Man:Man7GlcNAc2-PP-dolichol alpha-1,6-mannosyltransferase) and 2.4.1.261 (dolichyl-P-Man:Man8GlcNAc2-PP-dolichol alpha-1,2-mannosyltransferase)
- GDP-Man:Man3GlcNAc2-PP-dolichol alpha-1,2-mannosyltransferase. an alpha-D-Man-(1->3)-[alpha-D-Man-(1->6)]-beta-D-Man-(1->4)-beta-D-GlcNAc-(1->4)-alpha-D-GlcNAc-diphospho-di-trans,poly-cis-dolichol + 2 GDP-alpha-D-mannose = an alpha-D-Man-(1->2)-alpha-D-Man-(1->2)-alpha-D-Man-(1->3)-[alpha-D-Man-(1->6)]-beta-D-Man-(1->4)-beta-D-GlcNAc-(1->4)-alpha-D-GlcNAc-diphospho-di-trans,poly-cis-dolichol + 2 GDP + 2 H(+)
- GDP-Man:Man1GlcNAc2-PP-dolichol alpha-1,3-mannosyltransferase. a beta-D-Man-(1->4)-beta-D-GlcNAc-(1->4)-alpha-D-GlcNAc-diphospho-di-trans,poly-cis-dolichol + GDP-alpha-D-mannose = an alpha-D-Man-(1->3)-beta-D-Man-(1->4)-beta-D-GlcNAc-(1->4)-alpha-D-GlcNAc-diphospho-di-trans,poly-cis-dolichol + GDP + H(+)
- xylosylprotein 4-beta-galactosyltransferase. 3-O-(beta-D-xylosyl)-L-seryl-[protein] + UDP-alpha-D-galactose = 3-O-(beta-D-galactosyl-(1->4)-beta-D-xylosyl)-L-seryl-[protein] + UDP + H(+)
- galactosylxylosylprotein 3-beta-galactosyltransferase. 3-O-(beta-D-galactosyl-(1->4)-beta-D-xylosyl)-L-seryl-[protein] + UDP-alpha-D-galactose = 3-O-(beta-D-galactosyl-(1->3)-beta-D-galactosyl-(1->4)-beta-D-xylosyl)-L-seryl-[protein] + UDP + H(+)
- galactosylgalactosylxylosylprotein 3-beta-glucuronosyltransferase. 3-O-(beta-D-galactosyl-(1->3)-beta-D-galactosyl-(1->4)-beta-D-xylosyl)-L-seryl-[protein] + UDP-alpha-D-glucuronate = 3-O-(beta-D-GlcA-(1->3)-beta-D-Gal-(1->3)-beta-D-Gal-(1->4)-beta-D-Xyl)-L-seryl-[protein] + UDP + H(+)
- gallate 1-beta-glucosyltransferase. 3,4,5-trihydroxybenzoate + UDP-alpha-D-glucose = 1-O-galloyl-beta-D-glucose + UDP
- sn-glycerol-3-phosphate 2-alpha-galactosyltransferase. sn-glycerol 3-phosphate + UDP-alpha-D-galactose = 2-(alpha-D-galactosyl)-sn-glycerol 3-phosphate + UDP + H(+)
- mannotetraose 2-alpha-N-acetylglucosaminyltransferase. alpha-D-Man-(1->3)-alpha-D-Man-(1->2)-alpha-D-Man-(1->2)-D-Man + UDP-N-acetyl-alpha-D-glucosamine = alpha-D-Man-(1->3)-[alpha-D-GlcNAc-(1->2)]-alpha-D-Man-(1->2)-alpha-D-Man-(1->2)-D-Man + UDP + H(+)
- maltose synthase. 2 alpha-D-glucose 1-phosphate + H2O = D-maltose + 2 phosphate
- alternansucrase. Transfers alternately an alpha-D-glucosyl residue from sucrose to the 6-position and the 3-position of the non-reducing terminal residue of an alpha-D-glucan, thus producing a glucan having alternating alpha-(1->6)-and alpha-(1->3)-linkages
- N-acetylglucosaminyldiphosphodolichol N-acetylglucosaminyltransferase. an N-acetyl-alpha-D-glucosaminyl-diphospho-di-trans,poly-cis-dolichol + UDP-N-acetyl-alpha-D-glucosamine = an N,N'-diacetylchitobiosyl-diphospho-di-trans,poly-cis-dolichol + UDP + H(+)
- chitobiosyldiphosphodolichol beta-mannosyltransferase. an N,N'-diacetylchitobiosyl-diphospho-di-trans,poly-cis-dolichol + GDP-alpha-D-mannose = a beta-D-Man-(1->4)-beta-D-GlcNAc-(1->4)-alpha-D-GlcNAc-diphospho-di-trans,poly-cis-dolichol + GDP + H(+)
- alpha-1,6-mannosyl-glycoprotein 2-beta-N-acetylglucosaminyltransferase. an N(4)-{beta-D-GlcNAc-(1->2)-alpha-D-Man-(1->3)-[alpha-D-Man-(1->6)]-beta-D-Man-(1->4)-beta-D-GlcNAc-(1->4)-beta-D-GlcNAc}-L-asparaginyl-[protein] + UDP-N-acetyl-alpha-D-glucosamine = N(4)-{beta-D-GlcNAc-(1->2)-alpha-D-Man-(1->3)-[beta-D-GlcNAc-(1->2)-alpha-D-Man-(1->6)]-beta-D-Man-(1->4)-beta-D-GlcNAc-(1->4)-beta-D-GlcNAc}-L-asparaginyl-[protein] + UDP + H(+)
- beta-1,4-mannosyl-glycoprotein 4-beta-N-acetylglucosaminyltransferase. N(4)-{beta-D-GlcNAc-(1->2)-alpha-D-Man-(1->3)-[beta-D-GlcNAc-(1->2)-alpha-D-Man-(1->6)]-beta-D-Man-(1->4)-beta-D-GlcNAc-(1->4)-beta-D-GlcNAc}-L-asparaginyl-[protein] + UDP-N-acetyl-alpha-D-glucosamine = N(4)-{beta-D-GlcNAc-(1->2)-alpha-D-Man-(1->3)-[beta-D-GlcNAc-(1->4)]-[beta-D-GlcNAc-(1->2)-alpha-D-Man-(1->6)]-beta-D-Man-(1->4)-beta-D-GlcNAc-(1->4)-beta-D-GlcNAc}-L-asparaginyl-[protein] + UDP + H(+)
- alpha-1,3-mannosyl-glycoprotein 4-beta-N-acetylglucosaminyltransferase. N(4)-{beta-D-GlcNAc-(1->2)-alpha-D-Man-(1->3)-[beta-D-GlcNAc-(1->2)-alpha-D-Man-(1->6)]-beta-D-Man-(1->4)-beta-D-GlcNAc-(1->4)-beta-D-GlcNAc}-L-asparaginyl-[protein] + UDP-N-acetyl-alpha-D-glucosamine = N(4)-{beta-D-GlcNAc-(1->2)-[beta-D-GlcNAc-(1->4)]-alpha-D-Man-(1->3)-[beta-D-GlcNAc-(1->2)-alpha-D-Man-(1->6)]-beta-D-Man-(1->4)-beta-D-GlcNAc-(1->4)-beta-D-GlcNAc}-L-asparaginyl-[protein] + UDP + H(+)
- beta-1,3-galactosyl-O-glycosyl-glycoprotein beta-1,3-N-acetylglucosaminyltransferase. (1) 3-O-{beta-D-galactosyl-(1->3)-[N-acetyl-beta-D-glucosaminyl-(1->6)]-N-acetyl-alpha-D-galactosaminyl}-L-seryl-[protein] + UDP-N-acetyl-alpha-D-glucosamine = 3-O-{beta-D-GlcNAc-(1->3)-beta-D-Gal-(1->3)-[beta-D-GlcNAc-(1->6)]-alpha-D-GalNAc}-L-seryl-[protein] + UDP + H(+). (2) a 3-O-{beta-D-galactosyl-(1->3)-[N-acetyl-beta-D-glucosaminyl-(1->6)]-N-acetyl-alpha-D-galactosaminyl}-L-threonyl-[protein] + UDP-N-acetyl-alpha-D-glucosamine = 3-O-{beta-D-GlcNAc-(1->3)-beta-D-Gal-(1->3)-[beta-D-GlcNAc-(1->6)]-alpha-D-GalNAc}-L-threonyl-[protein] + UDP + H(+)
- acetylgalactosaminyl-O-glycosyl-glycoprotein beta-1,3-N-acetylglucosaminyltransferase. (1) a 3-O-[N-acetyl-alpha-D-galactosaminyl]-L-threonyl-[protein] + UDP-N-acetyl-alpha-D-glucosamine = a 3-O-[N-acetyl-beta-D-glucosaminyl-(1->3)-N-acetyl-alpha-D-galactosaminyl]-L-threonyl-[protein] + UDP + H(+). (2) a 3-O-[N-acetyl-alpha-D-galactosaminyl]-L-seryl-[protein] + UDP-N-acetyl-alpha-D-glucosamine = 3-O-[N-acetyl-beta-D-glucosaminyl-(1->3)-N-acetyl-alpha-D-galactosaminyl]-L-seryl-[protein] + UDP + H(+)
- acetylgalactosaminyl-O-glycosyl-glycoprotein beta-1,6-N-acetylglucosaminyltransferase. (1) 3-O-[N-acetyl-beta-D-glucosaminyl-(1->3)-N-acetyl-alpha-D-galactosaminyl]-L-seryl-[protein] + UDP-N-acetyl-alpha-D-glucosamine = 3-O-[N-acetyl-beta-D-glucosaminyl-(1->3)-[N-acetyl-beta-D-glucosaminyl-(1->6)]-N-acetyl-alpha-D-galactosaminyl]-L-seryl-[protein] + UDP + H(+). (2) a 3-O-[N-acetyl-beta-D-glucosaminyl-(1->3)-N-acetyl-alpha-D-galactosaminyl]-L-threonyl-[protein] + UDP-N-acetyl-alpha-D-glucosamine = 3-O-[N-acetyl-beta-D-glucosaminyl-(1->3)-[N-acetyl-beta-D-glucosaminyl-(1->6)]-N-acetyl-alpha-D-galactosaminyl]-L-threonyl-[protein] + UDP + H(+)
- N-acetyllactosaminide beta-1,3-N-acetylglucosaminyltransferase. a beta-D-galactosyl-(1->4)-N-acetyl-beta-D-glucosaminyl derivative + UDP-N-acetyl-alpha-D-glucosamine = an N-acetyl-beta-D-glucosaminyl-(1->3)-beta-D-galactosyl-(1->4)-N-acetyl-beta-D-glucosaminyl derivative + UDP + H(+)
- N-acetyllactosaminide beta-1,6-N-acetylglucosaminyltransferase. a beta-D-Gal-(1->4)-beta-D-GlcNAc-(1->3)-beta-D-Gal-(1->4)-beta-D-GlcNAc derivative + UDP-N-acetyl-alpha-D-glucosamine = a beta-D-Gal-(1->4)-beta-D-GlcNAc-(1->3)-[beta-D-GlcNAc-(1->6)]-beta-D-Gal-(1->4)-N-acetyl-beta-D-GlcNAc derivative + UDP + H(+)
- Transferred entry: 2.4.1.87 (N-acetyllactosaminide 3-alpha-galactosyltransferase)
- 4-galactosyl-N-acetylglucosaminide 3-alpha-L-fucosyltransferase. a beta-D-galactosyl-(1->4)-N-acetyl-beta-D-glucosaminyl derivative + GDP-beta-L-fucose = a beta-D-galactosyl-(1->4)-[alpha-L-fucosyl-(1->3)]-N-acetyl-beta-D-glucosaminyl derivative + GDP + H(+)
- UDP-N-acetylglucosamine--dolichyl-phosphate N-acetylglucosaminyltransferase. a di-trans,poly-cis-dolichyl phosphate + UDP-N-acetyl-alpha-D-glucosamine = an N-acetyl-alpha-D-glucosaminyl-phospho-di-trans,poly-cis-dolichol + UDP
- Deleted entry
- alpha-1,6-mannosyl-glycoprotein 6-beta-N-acetylglucosaminyltransferase. N(4)-{beta-D-GlcNAc-(1->2)-[beta-D-GlcNAc-(1->4)]-alpha-D-Man-(1->3)-[beta-D-GlcNAc-(1->2)-alpha-D-Man-(1->6)]-beta-D-Man-(1->4)-beta-D-GlcNAc-(1->4)-beta-D-GlcNAc}-L-asparaginyl-[protein] + UDP-N-acetyl-alpha-D-glucosamine = N(4)-{beta-D-GlcNAc-(1->2)-[beta-D-GlcNAc-(1->4)]-alpha-D-Man-(1->3)-[beta-D-GlcNAc-(1->2)-[beta-D-GlcNAc-(1->6)]-alpha-D-Man-(1->6)]-beta-D-Man-(1->4)-beta-D-GlcNAc-(1->4)-beta-D-GlcNAc}-L-asparaginyl-[protein] + UDP + H(+)

These make up enzyme class EC 2.4.1.-: Transferases > Glycosyltransferases > Hexosyltransferases. (part 1 of 3)
